alpha-D-mannosyl-(1->3)-N-acetyl-beta-D-quinovosaminyl-diphospho-ditrans,octacis-undecaprenol (cpd47257) in ModelSEED biochemistry

formula C69H113NO16P2, charge -2, mass 1274.596; SMILES CC(=O)N[C@H]1[C@H](OP(=O)([O-])OP(=O)([O-])OC/C=C(/C)CC/C=C(/C)CC/C=C(/C)CC/C=C(/C)CC/C=C(/C)CC/C=C(/C)CC/C=C(/C)CC/C=C(/C)CC/C=C(\C)CC/C=C(\C)CCC=C(C)C)O[C@H](C)[C@@H](O)[C@@H]1O[C@H]1O[C@H](CO)[C@@H](O)[C@H](O)[C@@H]1O; InChIKey HHOVZBGHCUNDFW-IVYZGNRHSA-L

MetaCyc CPD2B4Q-1

Formed in:
- GDP-mannose + N-acetyl-alpha-D-quinovosaminyl-diphospho-ditrans,octacis-undecaprenol <=> GDP + H+ + alpha-D-mannosyl-(1->3)-N-acetyl-beta-D-quinovosaminyl-diphospho-ditrans,octacis-undecaprenol (rxn57939)
Consumed in:
- GDP-mannose + alpha-D-mannosyl-(1->3)-N-acetyl-beta-D-quinovosaminyl-diphospho-ditrans,octacis-undecaprenol <=> GDP + H+ + alpha-D-Man-(1->3)-alpha-D-Man-(1->3)-beta-D-QuiNAc-PP-Und (rxn59544)